GCD6 (SGD:S000002619)
Organism: Saccharomyces cerevisiae S288C
Type: Gene Ontology causal activity model

Annotated activities:
- GCD6 has guanyl-nucleotide exchange factor activity [PMID 10805739, PMID 12356745, PMID 9472020]
- GCD6 acts in cytoplasmic translational initiation [PMID 8336705, PMID 8506384]
- GCD6 has translation initiation factor activity; input GCD1 [PMID 8336705]
- GCD6 has translation initiation factor activity [PMID 8336705]
- GCD6 has translation initiation factor activity; input GCD2 [PMID 8336705]
- GCD6 has translation initiation factor activity; input GCN3 [PMID 8336705]
Other statements:
- GCD6 (located in cytoplasm) [PMID 22842922]
- GCD6 (located in cytosol) [PMID 26928762]
- GCD6 (part of eukaryotic translation initiation factor 2B complex) [PMID 8336705]
- GCD6 (part of eukaryotic translation initiation factor 2B complex) [PMID 8441423]
- GCD6 (part of eukaryotic translation initiation factor 2B complex) [PMID 8506384]
- GCD6 (part of guanyl-nucleotide exchange factor complex) [PMID 8336705]
- GCD6 (part of guanyl-nucleotide exchange factor complex) [PMID 8506384]
- GCD6 (part of guanyl-nucleotide exchange factor complex) [PMID 9472020]